A pathway curated in 13 organisms.

Members:
- Acyl carrier protein AcpXL, 7 proteins

Sub-pathway: KDO(2)-lipid A from CMP-3-deoxy-D-manno-octulosonate and lipid IV(A)
Step 1 of 4:
- 3-deoxy-D-manno-octulosonic acid transferase (EC 2.4.99.12, 2.4.99.13), 3 proteins: lipid IVA (E. coli) + CMP-3-deoxy-beta-D-manno-octulosonate = alpha-Kdo-(2->6)-lipid IVA (E. coli) + CMP + H(+); alpha-Kdo-(2->6)-lipid IVA (E. coli) + CMP-3-deoxy-beta-D-manno-octulosonate = alpha-Kdo-(2->4)-alpha-Kdo-(2->6)-lipid IVA (E. coli) + CMP + H(+)
- Probable 3-deoxy-D-manno-octulosonic acid transferase, mitochondrial (EC 2.4.99.12, 2.4.99.13), 1 protein: lipid IVA (E. coli) + CMP-3-deoxy-beta-D-manno-octulosonate = alpha-Kdo-(2->6)-lipid IVA (E. coli) + CMP + H(+); alpha-Kdo-(2->6)-lipid IVA (E. coli) + CMP-3-deoxy-beta-D-manno-octulosonate = alpha-Kdo-(2->4)-alpha-Kdo-(2->6)-lipid IVA (E. coli) + CMP + H(+)
Step 2 of 4:
- 3-deoxy-D-manno-octulosonic acid transferase (EC 2.4.99.12, 2.4.99.13), 3 proteins: lipid IVA (E. coli) + CMP-3-deoxy-beta-D-manno-octulosonate = alpha-Kdo-(2->6)-lipid IVA (E. coli) + CMP + H(+); alpha-Kdo-(2->6)-lipid IVA (E. coli) + CMP-3-deoxy-beta-D-manno-octulosonate = alpha-Kdo-(2->4)-alpha-Kdo-(2->6)-lipid IVA (E. coli) + CMP + H(+)
- Probable 3-deoxy-D-manno-octulosonic acid transferase, mitochondrial (EC 2.4.99.12, 2.4.99.13), 1 protein: lipid IVA (E. coli) + CMP-3-deoxy-beta-D-manno-octulosonate = alpha-Kdo-(2->6)-lipid IVA (E. coli) + CMP + H(+); alpha-Kdo-(2->6)-lipid IVA (E. coli) + CMP-3-deoxy-beta-D-manno-octulosonate = alpha-Kdo-(2->4)-alpha-Kdo-(2->6)-lipid IVA (E. coli) + CMP + H(+)
Step 3 of 4:
- Lipid A biosynthesis lauroyltransferase (EC 2.3.1.241), 2 proteins: dodecanoyl-[ACP] + alpha-Kdo-(2->4)-alpha-Kdo-(2->6)-lipid IVA (E. coli) = alpha-Kdo-(2->4)-alpha-Kdo-(2->6)-(dodecanoyl)-lipid IVA (E. coli) + holo-[ACP]
- Lipid A biosynthesis acyltransferase (EC 2.3.1.241), 1 protein: an alpha-Kdo-(2->4)-alpha-Kdo-(2->6)-lipid IVA + a fatty acyl-[ACP] = an alpha-Kdo-(2->4)-alpha-Kdo-(2->6)-(acyl)-lipid IVA + holo-[ACP]
Step 4 of 4:
- Lipid A biosynthesis myristoyltransferase (EC 2.3.1.243), 1 protein: alpha-Kdo-(2->4)-alpha-Kdo-(2->6)-(dodecanoyl)-lipid IVA (E. coli) + tetradecanoyl-[ACP] = alpha-Kdo-(2->4)-alpha-Kdo-(2->6)-lipid A (E. coli) + holo-[ACP]; (9Z)-hexadecenoyl-(Kdo)2-lipid IVA (E. coli) + tetradecanoyl-[ACP] = ((9Z)-hexadecenoyl-tetradecanoyl)-(Kdo)2-lipid A + holo-[ACP]
- Lipid A biosynthesis acyltransferase (EC 2.3.1.243), 1 protein: an alpha-Kdo-(2->4)-alpha-Kdo-(2->6)-(acyl)-lipid IVA + a fatty acyl-[ACP] = an alpha-Kdo-(2->4)-alpha-Kdo-(2->6)-lipid A + holo-[ACP]
- Lipid A biosynthesis acyltransferase 1 (EC 2.3.1.243), 1 protein: an alpha-Kdo-(2->4)-alpha-Kdo-(2->6)-(acyl)-lipid IVA + a fatty acyl-[ACP] = an alpha-Kdo-(2->4)-alpha-Kdo-(2->6)-lipid A + holo-[ACP]
- Lipid A biosynthesis acyltransferase 2 (EC 2.3.1.243), 1 protein: an alpha-Kdo-(2->4)-alpha-Kdo-(2->6)-(acyl)-lipid IVA + a fatty acyl-[ACP] = an alpha-Kdo-(2->4)-alpha-Kdo-(2->6)-lipid A + holo-[ACP]

Pathway: KDO(2)-lipid A biosynthesis (glycolipid biosynthesis).
